# Mitral Valve Prolapse Syndrome
Organism: Homo sapiens
Source: DisGeNet, disease

Members (3):
1. LMCD1, LTBP3, SLC6A2